Relations of Homo sapiens DHX32 in Comparative Toxicogenomics Database, through Pathway Commons
Gene-to-gene relations here were derived automatically, often by joining two papers through a shared chemical. They need not mean that one gene acts on the other.

DHX32 is affected by (-)-epigallocatechin 3-gallate [PMID 22079256]; Arsenic [PMID 25304211, 32525701]; CGP 52608 [PMID 28238834]; Lactic Acid [PMID 30851411]; Resveratrol [PMID 23557933]; aflatoxin B1 [PMID 27153756]; aristolochic acid A [PMID 33212167]; bisphenol A [PMID 31601247]; copper(II) sulfate [PMID 19549813]; cyclosporin A [PMID 20106945]; dicrotophos [PMID 28302478]; fulvestrant [PMID 31601247]; nickel atom [PMID 23195993]; potassium chromate [PMID 22079256]; sunitinib [PMID 31533062]; urethane [PMID 28818685].
DHX32 is in a complex with RORA.